Oxygen-regulated and Sre1p-dependent genes involved in ergosterol biosynthesis
Sterol Regulatory Element Binding Protein Is a Principal Regulator of Anaerobic Gene Expression in Fission Yeast . Bridget L. Todd, et al. Mol Cell Biol. 2006 Apr;26(7):2817-2831. PMC1430309, F2

Oxygen-regulated and Sre1p-dependent genes involved in ergosterol biosynthesis. Genes predicted to be involved in ergosterol biosynthesis are shown with key intermediates in black boxes. The average change (n-fold) in expression of each gene in wild-type cells in the absence of oxygen is given on the right. Significant anaerobically induced genes (boldface type), significant anaerobically repressed genes (underlined), and significant Sre1p-dependent genes (boxed) are shown. The S. pombe ergosterol synthesis pathway is modeled after S. cerevisiae using the S. pombe ortholog table and has not been determined experimentally (, ).

Candidate Homo sapiens genes, from OCR of the figure and alias matching: HMGB1, IDI1, MSMO1, UBASH3B, KCNH6, CUZD1
